Pathway figure: NRF2 signalling pathway
Paper: Sex-based differences in the NRF2 oxidative stress response: Implications for precision therapeutics. Giusy Russomanno, et al. Redox Biol. 2026 May;92(NA). PMC13068538, F1
Text mining of the figure suggests these Homo sapiens genes: RBX1, CUL3, CUL1, SKP1, KEAP1

Caption: Overview of the NRF2 signalling pathway. Under homeostatic conditions, the Kelch domain of KEAP1 binds NRF2 via the DLG and ETGE motifs in its Neh2 domain, enabling CUL3/RBX1-dependent ubiquitylation and subsequent proteasomal degradation. NRF2 ubiquitylation is also controlled by β-TrCP (beta-transducin repeat-containing E3 ubiquitin protein ligase), which recognises the DSGIS and DSAPGS motifs in the Neh6 domain; phosphorylation of the DSGIS motif by glycogen synthase kinase 3 (GSK-3) enhances this interaction. Reactive oxygen (ROS), nitrogen (RNS), and sulphur (RSS) species, as well as electrophilic compounds, modify specific cysteine residues on KEAP1, inducing conformational changes in the CUL3-binding sites in KEAP1 BTB homodimer that weaken KEAP1–CUL3 interactions, thus impairing NRF2 proteasomal degradation. This allows newly synthesised NRF2 to accumulate and translocate to the nucleus to drive the transcription of hundreds of cytoprotective genes. NRF2 transactivation is mediated by the Neh4, Neh5 and Neh3 domains, while Neh1 contains a bZIP motif that binds antioxidant response elements (AREs) during dimerisation with sMAF proteins
